Organism: Thermoplasma volcanium (strain ATCC 51530 / DSM 4299 / JCM 9571 / NBRC 15438 / GSS1)

Member: Probable deoxyhypusine synthase, gene dys (TV0419), UniProt Q97BN6, EC 2.5.1.46
  [eIF5A protein]-L-lysine + spermidine = [eIF5A protein]-deoxyhypusine + propane-1,3-diamine [RHEA:33299]
  Cofactors: NAD(+)
  Function: Catalyzes the NAD-dependent oxidative cleavage of spermidine and the subsequent transfer of the butylamine moiety of spermidine to the epsilon-amino group of a specific lysine residue of the eIF-5A precursor protein to form the intermediate deoxyhypusine residue.

Pathway: eIF5A hypusination (protein modification) in Thermoplasma volcanium (strain ATCC 51530 / DSM 4299 / JCM 9571 / NBRC 15438 / GSS1).
